# IL-6 receptor family
Class: catalytic receptor

Members:
Interleukin-6 receptor, subunit Interleukin-6 receptor, α subunit|Interleukin-6 receptor, β subunit
Interleukin-11 receptor, subunit Interleukin-11 receptor, α subunit|Interleukin-6 receptor, β subunit
Interleukin-27 receptor, subunit Interleukin 27 receptor, alpha|Interleukin-6 receptor, β subunit
Interleukin-31 receptor, subunit Interleukin-31 receptor, α subunit|Oncostatin M-specific receptor, β subunit
Ciliary neutrophic factor receptor, subunit Ciliary neurotrophic factor receptor α subunit|Leukemia inhibitory factor receptor|Interleukin-6 receptor, β subunit
Leukemia inhibitory factor receptor, subunit Leukemia inhibitory factor receptor|Interleukin-6 receptor, β subunit
Oncostatin-M receptor, subunit Oncostatin M-specific receptor, β subunit|Interleukin-6 receptor, β subunit
Interleukin-6 receptor, α subunit: IL6R (interleukin 6 receptor)
Interleukin-6 receptor, β subunit: IL6ST (interleukin 6 cytokine family signal transducer)
Interleukin-11 receptor, α subunit: IL11RA (interleukin 11 receptor subunit alpha)
Interleukin 27 receptor, alpha: IL27RA (interleukin 27 receptor subunit alpha)
Interleukin-31 receptor, α subunit: IL31RA (interleukin 31 receptor A)
Ciliary neurotrophic factor receptor α subunit: CNTFR (ciliary neurotrophic factor receptor)
Leptin receptor: LEPR (leptin receptor)
Leukemia inhibitory factor receptor: LIFR (LIF receptor subunit alpha)
Oncostatin M-specific receptor, β subunit: OSMR (oncostatin M receptor)